Equation: [Glu(-Cys)](n)-Gly + glutathione + H(+) = [Glu(-Cys)](n+1)-Gly + glycine
Participants:
- [Glu(-Cys)](n)-Gly: POLYMER:12438; formula C2H4NO2(C8H12N2O4S)n, charge (-1)(0)n; polymer of CHEBI:131728
- glutathione [glutathionate(1−)]: CHEBI:57925; formula C10H16N3O6S, charge -1; SMILES [NH3+][C@@H](CCC(=O)N[C@@H](CS)C(=O)NCC(=O)[O-])C(=O)[O-]
- H(+) [hydron]: CHEBI:15378; formula H, charge 1; SMILES [H+]
- [Glu(-Cys)](n+1)-Gly: POLYMER:12439; formula C2H4NO2(C8H12N2O4S)n+1, charge (-1)(0)n+1; polymer of CHEBI:131728
- glycine [glycine zwitterion]: CHEBI:57305; formula C2H5NO2, charge 0; SMILES [NH3+]CC(=O)[O-]
Status: approved, chemically balanced.

Enzymes curated in Swiss-Prot (8 proteins, 5 organisms):
- Caenorhabditis elegans: pcs-1 (A5JYS0; experimental; PMID:11313333, PMID:20221439)
- Arabidopsis thaliana (Mouse-ear cress): PCS1 (Q9S7Z3; by sequence model); PCS2 (Q9ZWB7; by sequence model)
- Lotus japonicus (Lotus corniculatus var. japonicus): PCS3 (Q2QKL5; by sequence model); PCS2 (Q2TE74; by sequence model); PCS1 (Q2TSC7; by sequence model)
- Schizosaccharomyces pombe (strain 972 / ATCC 24843) (Fission yeast): SPAC3H1.10 (Q10075; by sequence model)
- Triticum aestivum (Wheat): PCS1 (Q9SWW5; by sequence model)

Literature: PMID:16594069

Enzyme classification: EC 2.3.2.15, glutathione gamma-glutamylcysteinyltransferase
Gene Ontology function: GO:0016756 glutathione gamma-glutamylcysteinyltransferase activity
Cross-references: MetaCyc 2.3.2.15-RXN; KEGG R03956
Rhea entry RHEA:17917.
